MOSPD2 (Homo sapiens): relations recorded in Comparative Toxicogenomics Database
Gene-to-gene relations here were derived automatically, often by joining two papers through a shared chemical. They need not mean that one gene acts on the other.

MOSPD2 has its state changed by AQP7 [PMID 11972053, 32406909]; AQP9 [PMID 11972053, 19341753, 32406909]; AS3MT [PMID 28537708, 32406909]; CTSL [PMID 23968587, 32406909]; GSTO1 [PMID 16930657, 32406909]; PNP [PMID 12928150, 19248796, 32406909]; SLCO1B1 [PMID 16479312, 32406909].
MOSPD2 is affected by (-)-epigallocatechin 3-gallate [PMID 22079256]; 17beta-estradiol [PMID 22217510]; 5-aza-2'-deoxycytidine [PMID 23300844]; Copper [PMID 20971185]; FR900359 [PMID 37730182]; Lactic Acid [PMID 30851411]; acrylamide [PMID 32763439]; aflatoxin B1 [PMID 27153756]; all-trans-retinoic acid [PMID 33167477]; arsenite(3-) [PMID 32406909]; benzo[a]pyrene [PMID 27901495]; cisplatin [PMID 23300844]; clorgyline [PMID 19691856]; cobalt dichloride [PMID 20105288]; cyclosporin A [PMID 25562108]; doxorubicin [PMID 29803840]; methyl methanesulfonate [PMID 23649840]; nickel atom [PMID 23195993]; norethisterone acetate [PMID 22217510]; paracetamol [PMID 22230336]; potassium chromate [PMID 22079256]; sodium arsenite [PMID 28595984, 34032870]; sunitinib [PMID 31533062]; trichostatin A [PMID 28542535]; valproic acid [PMID 15901671, 23179753, 25979313, 29154799].
MOSPD2 is in a complex with G3BP1.